IL-17 signaling pathway was enriched in the BD vs
The alteration of IL-17 signaling pathway in bipolar disorder: a preliminary study with transcriptomic perspective. Xiaobo Wang, et al. Front Psychiatry. 2025;16(NA). PMC12176804, F5

IL-17 signaling pathway was enriched in the BD vs. HC group. Red indicated the up-regulated transcript

Candidate Homo sapiens genes, from OCR of the figure and alias matching: CCL2, CCL7, CCL20, IL6, MT-CO2, S100A7, S100A9, S100A8, S100A10, MMP1, MMP3, MMP9, MMP13
